Curated chemical-gene interactions, Comparative Toxicogenomics Database
Organism: Homo sapiens

Interactions in context:
- [Fluvoxamine results in decreased activity of CYP1A2 protein] which results in decreased chemical synthesis of the compound metabolite (PMID 21277363)
- [Omeprazole results in decreased activity of CYP2C19 protein] which results in decreased chemical synthesis of the compound metabolite (PMID 21277363)
- [Gemfibrozil results in decreased activity of CYP2C8 protein] which results in decreased chemical synthesis of the compound (PMID 21277363)
- [Amiodarone results in decreased activity of CYP2C9 protein] which results in decreased chemical synthesis of the compound (PMID 21277363)
- [CYP2C9 protein results in increased metabolism of Aconitine] which results in increased chemical synthesis of the compound (PMID 21277363)
- [CYP2D6 protein results in increased metabolism of Aconitine] which results in increased chemical synthesis of the compound (PMID 21277363)
- [Quinidine results in decreased activity of CYP2D6 protein] which results in decreased chemical synthesis of the compound (PMID 21277363)
- [CYP3A4 protein results in increased metabolism of Aconitine] which results in increased chemical synthesis of the compound (PMID 21277363)
- [CYP3A5 protein results in increased metabolism of Aconitine] which results in increased chemical synthesis of the compound (PMID 21277363)

Compound: 16-O-demethylaconitine (MeSH C486136)
